Caption: The degradation pathway for furfural and 5-hydroxymethylfurfural (HMF) by A. resinae ZN1. Solid boxes (a and b), the metabolic pathway were speculated on from experimental phenomena (a, furfural; b, HMF). Dotted boxes (c and d), blue (enzymes), green (substrates), and red (compounds) were speculated on based on the existing literature and chemical reactions. NADH, nicotinamide adenine dinucleotide; NADPH, nicotinamide adenine dinucleotide phosphate; NADP+, oxidized form of dicotinamide adenine dinucleotide phosphate; NADH, reduced form of nicotinamide-adenine dinucleotid; TCA, tricarboxcylic acid.
Paper: Analysis of biodegradation performance of furfural and 5-hydroxymethylfurfural by Amorphotheca resinae ZN1. Hong Ran, et al. Biotechnol Biofuels. 2014;7:51-51. PMC4101820, F6
Pathway figure: The degradation pathway for furfural and 5-hydroxymethylfurfural (HMF) by A
